EC 2.4.2.1: purine-nucleoside phosphorylase (BRENDA) (part 10 of 13)
Reaction: purine deoxyribonucleoside + phosphate = purine + 2-deoxy-alpha-D-ribose 1-phosphate

Cattaneo, G.; Ubiali, D.; Calleri, E.; Rabuffetti, M.; Hoefner, G.C.; Wanner, K.T.; De Moraes, M.C.; Martinelli, L.K.B.; Santos, D.S.; Speranza, G.; Massolini, G. Development, validation and application of a 96-well enzymatic assay based on LC-ESI-MS/MS quantification for the screening of selective inhibitors against Mycobacterium tuberculosis purine nucleoside phosphorylase (2016), Anal. Chim. Acta, 943, 89-97 .
Organisms: Homo sapiens, Mycobacterium tuberculosis
Protein: PNP (P00491) [Homo sapiens]
Natural substrates and products: inosine + phosphate <=> hypoxanthine + alpha-D-ribose 1-phosphate (complete conversion) [Mycobacterium tuberculosis, Homo sapiens]
Inhibitors (-): 8-Bromoadenosine (about 30% inhibition) [Homo sapiens]; 8-Bromoguanosine (about 30% inhibition) [Homo sapiens]; 8-Bromoguanosine (about 25% inhibition) [Mycobacterium tuberculosis]; 8-dimethylaminoinosine (about 20% inhibition) [Homo sapiens]; 8-methoxyinosine (about 20% inhibition) [Mycobacterium tuberculosis]; 8-methylaminoinosine (about 30% inhibition) [Homo sapiens]; 8-methylaminoinosine (about 25% inhibition) [Mycobacterium tuberculosis]; acyclovir (about 40% inhibition) [Homo sapiens]; acyclovir (about 35% inhibition) [Mycobacterium tuberculosis]; development, validation, and application of a 96-well enzymatic assay based on LC-ESI-MS/MS quantification for the screening of selective inhibitors against Mycobacterium tuberculosis purine nucleoside phosphorylase, overview. Evaluation of a set of 8-halo-, 8-amino-, 8-O-alkyl-substituted purine ribonucleosides synthesized on purpose as potential inhibitors against MtbPNP. The assayed 8-substituted ribonucleosides do not exert a significant inhibitory effect against the tested enzymes up to 1 mM. No or poor inhibition by formycin A (an inhibitor of hexameric PNP), 8-ethylaminoinosine, 8-methoxyinosine, and 8-ethoxyinosine [Homo sapiens]; development, validation, and application of a 96-well enzymatic assay based on LC-ESI-MS/MS quantification for the screening of selective inhibitors against Mycobacterium tuberculosis purine nucleoside phosphorylase, overview. Evaluation of a set of 8-halo-, 8-amino-, 8-O-alkyl-substituted purine ribonucleosides synthesized on purpose as potential inhibitors against MtbPNP. The assayed 8-substituted ribonucleosides do not exert a significant inhibitory effect against the tested enzymes up to 1 mM. No or poor inhibition by formycin A (an inhibitor of hexameric PNP), 8-bromoadenosine, 8-ethylaminoinosine, 8-dimethylaminoinosine, and 8-ethoxyinosine [Mycobacterium tuberculosis]
Ki: inhibition kinetics [Mycobacterium tuberculosis, Homo sapiens]; 0.028 mM for acyclovir (pH 7.5, 37°C) [Mycobacterium tuberculosis]
KM: Michaelis-Menten kinetics [Mycobacterium tuberculosis, Homo sapiens]; 0.06 mM for Inosine (pH 7.5, 37°C) [Mycobacterium tuberculosis]; 0.15 mM for phosphate (pH 7.5, 37°C) [Mycobacterium tuberculosis]; 0.15 mM for Inosine (pH 7.5, 37°C) [Homo sapiens]; 0.66 mM for phosphate (pH 7.5, 37°C) [Homo sapiens]
kcat: 4.5 s-1 for phosphate (pH 7.5, 37°C) [Mycobacterium tuberculosis]; 14 s-1 for Inosine (pH 7.5, 37°C) [Homo sapiens]; 15.7 s-1 for Inosine (pH 7.5, 37°C) [Mycobacterium tuberculosis]; 76 s-1 for phosphate (pH 7.5, 37°C) [Homo sapiens]
kcat/KM: 30 mM-1 s-1 for phosphate (pH 7.5, 37°C) [Mycobacterium tuberculosis]; 93.3 mM-1 s-1 for Inosine (pH 7.5, 37°C) [Homo sapiens]; 115.15 mM-1 s-1 for phosphate (pH 7.5, 37°C) [Homo sapiens]; 261.7 mM-1 s-1 for Inosine (pH 7.5, 37°C) [Mycobacterium tuberculosis]
Subunits: homotrimer [Mycobacterium tuberculosis, Homo sapiens]; the enzyme appears to have transition states [Mycobacterium tuberculosis, Homo sapiens]
pH optimum: 7.5 (assay at) [Mycobacterium tuberculosis, Homo sapiens]
Temperature optimum: 37 °C (assay at) [Mycobacterium tuberculosis, Homo sapiens]
Names used: MtbPNP [Mycobacterium tuberculosis, Homo sapiens]; PNP [Mycobacterium tuberculosis, Homo sapiens]; purine nucleoside phosphorylase [Mycobacterium tuberculosis, Homo sapiens]

Isaksen, G.V.; Aqvist, J.; Brandsdal, B.O. Thermodynamics of the purine nucleoside phosphorylase reaction revealed by computer simulations (2017), Biochemistry, 56, 306-312 .
Organisms: Homo sapiens
Protein: PNP (P00491)
Natural substrates and products: adenosine + phosphate <=> adenine + alpha-D-ribose 1-phosphate (very low activity); guanosine + phosphate <=> guanine + alpha-D-ribose 1-phosphate; inosine + phosphate <=> hypoxanthine + alpha-D-ribose 1-phosphate
KM: analysis of the thermodynamic activation parameters for the glycosidic bond cleavage step in native HsPNP using the previously reported reaction mechanism. The higher activation enthalpy for ADO compared to those of INO and GUO further predicts that the reaction rate with ADO is significantly more temperature sensitive than those of the 6-oxopurines
Function: malfunction (effect of remote mutations on the thermodynamic activation parameters of human purine nucleoside phosphorylase, overview. More than 2700 independent reaction free energy profiles for six different temperatures are calculated to obtain high-precision computational Arrhenius plots. On the basis of these, the activation enthalpies and entropies are computed from linear regression of the plots with DELTAG++ as a function of 1/T to obtain thermodynamic activation parameters. The substrate specificity is related to the difference in thermodynamic activation parameters. Remote mutations affect the activation enthalpy-entropy balance); the substrate specificity is related to the difference in thermodynamic activation parameters. Furthermore, the calculations show that the human PNP specificity for 6-oxopurines over 6-aminopurines originates from significant differences in electrostatic preorganization. Residues Y88, F200, E201, N243, and H257 interact with the nucleoside while S33, H64, R84, A116, S220, and two conserved waters interacting with the phosphate group are identified as key catalytic site residues. In addition, F159* from one adjacent subunit is oriented in the active site so that it makes contact with the nucleoside and shields it from the solvent; physiological function (purine nucleoside phosphorylase (PNP) catalyzes the reversible cleavage of the glycosidic bond of ribo- and 2'-deoxyribonucleosides, yielding the corresponding purine base and (2'-deoxy)ribose 1-phosphate as products. Enzyme HsPNP belongs to the low-molecular mass (low-mm) family of PNPs that generally are specific toward 6-oxopurines, e.g. inosine (INO) and guanosine (GUO), and thus are frequently termed Ino-Guo phosphorylases)
Variants: K22E/H104R (site-directed mutagenesis, mutation on the enzyme protein surface, the mutation alters the enthalpy-entropy balance with little effect on the catalytic rates)
Temperature range: low activity toward 6-aminopurines at room temperature. Elevated temperatures act beneficially on the reaction rates by reducing the unfavorable contribution from the enthalpy of activation. The transition state with adenosine is less stabilized than those of inosine and guanosine. This largely originates from unfavorable interactions between the base and E201, which is repelled from the original N1 position observed for the 6-oxopurines. Molecular simulations, overview
Names used: HsPNP; Ino-Guo phosphorylase; PNP; purine nucleoside phosphorylase

Kamel, S.; Thiele, I.; Neubauer, P.; Wagner, A. Thermophilic nucleoside phosphorylases their properties, characteristics and applications (2020), Biochim. Biophys. Acta, 1868, 140304 .
Organisms: Aeropyrum pernix, Deinococcus geothermalis, Deinococcus geothermalis AG-3a, Deinococcus geothermalis DSM 11300, Geobacillus stearothermophilus, Parageobacillus thermoglucosidasius, Parageobacillus thermoglucosidasius 11955, Pyrococcus furiosus, Pyrococcus furiosus ATCC 43587, Pyrococcus furiosus JCM 8422, Pyrococcus furiosus Vc1, Thermus thermophilus, Thermus thermophilus ATCC BAA-163, Thermus thermophilus DSM 7039
Protein: A0A401H9D3 [Aeropyrum pernix]; punA (P77834), deoD (P77835) [Geobacillus stearothermophilus]; i.e. Parageobacillus thermoglucosidasius [Parageobacillus thermoglucosidasius, Parageobacillus thermoglucosidasius 11955]; PF0853 (Q8U2I1) [Pyrococcus furiosus, Pyrococcus furiosus ATCC 43587, Pyrococcus furiosus JCM 8422, Pyrococcus furiosus Vc1]; TT_C1070 (Q72IR2), TT_C0194 (Q72L69) [Thermus thermophilus, Thermus thermophilus ATCC BAA-163, Thermus thermophilus DSM 7039]
Natural substrates and products: adenosine + phosphate <=> adenine + alpha-D-ribose 1-phosphate [Parageobacillus thermoglucosidasius, Pyrococcus furiosus, Deinococcus geothermalis, Thermus thermophilus, Aeropyrum pernix, Geobacillus stearothermophilus, Pyrococcus furiosus ATCC 43587, Thermus thermophilus DSM 7039, Pyrococcus furiosus Vc1, Deinococcus geothermalis DSM 11300, Deinococcus geothermalis AG-3a, Parageobacillus thermoglucosidasius 11955, Pyrococcus furiosus JCM 8422, Thermus thermophilus ATCC BAA-163]; inosine + phosphate <=> hypoxanthine + alpha-D-ribose 1-phosphate [Parageobacillus thermoglucosidasius, Pyrococcus furiosus, Deinococcus geothermalis, Thermus thermophilus, Aeropyrum pernix, Geobacillus stearothermophilus, Pyrococcus furiosus ATCC 43587, Thermus thermophilus DSM 7039, Pyrococcus furiosus Vc1, Deinococcus geothermalis DSM 11300, Deinococcus geothermalis AG-3a, Parageobacillus thermoglucosidasius 11955, Pyrococcus furiosus JCM 8422, Thermus thermophilus ATCC BAA-163]
Substrates and products: thermophilic PNPs and PyNPs accept nucleosides with arabinose, C2'-fluororibose and C2'-fluoroarabinose as the sugar moiety. Substrate spectrum of thermostable nucleoside phosphorylases, overview [Parageobacillus thermoglucosidasius, Pyrococcus furiosus, Deinococcus geothermalis, Thermus thermophilus, Aeropyrum pernix, Geobacillus stearothermophilus, Pyrococcus furiosus ATCC 43587, Thermus thermophilus DSM 7039, Pyrococcus furiosus Vc1, Deinococcus geothermalis DSM 11300, Deinococcus geothermalis AG-3a, Parageobacillus thermoglucosidasius 11955, Pyrococcus furiosus JCM 8422, Thermus thermophilus ATCC BAA-163]
pH optimum: 5 [Thermus thermophilus, Aeropyrum pernix]; 5-6 [Thermus thermophilus]; 7 [Parageobacillus thermoglucosidasius, Pyrococcus furiosus, Deinococcus geothermalis]; 7-11 [Geobacillus stearothermophilus]; 7.5-11 [Geobacillus stearothermophilus]
pH range: 3-8 [Thermus thermophilus]; 3-11 [Aeropyrum pernix]
Temperature optimum: 55 °C [Parageobacillus thermoglucosidasius]; 70 °C [Deinococcus geothermalis, Geobacillus stearothermophilus]; 80 °C [Geobacillus stearothermophilus]; 99 °C (above) [Thermus thermophilus]; 100 °C [Aeropyrum pernix]; 120 °C [Pyrococcus furiosus]
Temperature range: thermophilic signature of the enzyme, overview [Parageobacillus thermoglucosidasius, Pyrococcus furiosus, Deinococcus geothermalis, Thermus thermophilus, Aeropyrum pernix, Geobacillus stearothermophilus]
Thermal stability: 55 °C (half-life is over 8 h) [Parageobacillus thermoglucosidasius]; 60 °C (half-life is 1.6 h) [Parageobacillus thermoglucosidasius]; 70 °C (half-life is over 3 h) [Geobacillus stearothermophilus]; 70 °C (half-life is over 8 h) [Deinococcus geothermalis]; 80 °C (half-life is 132 h) [Thermus thermophilus]; 80 °C (half-life is 15 min) [Geobacillus stearothermophilus]; 80 °C (half-life is 232 h) [Thermus thermophilus]; 100 °C (half-life is over 60 min) [Aeropyrum pernix]; 105 °C (half-life is 69 min) [Pyrococcus furiosus]; 110 °C (half-life is 12 min) [Pyrococcus furiosus]; 115 °C (half-life is 5 min) [Pyrococcus furiosus]
Oxidation stability: the enzyme is stable at 5%-20% DMSO [Parageobacillus thermoglucosidasius, Deinococcus geothermalis]; the enzyme is stable at 50% DMF, 50% DMSO, and 50% 2-MeTHF [Thermus thermophilus]
Application: synthesis (enzyme is useful in biocatalytic production of 2,6-diaminopurine 2'-deoxyriboside) [Thermus thermophilus]; synthesis (enzyme is useful in biocatalytic production of 2,6-diaminopurine riboside and 5-methyluridine) [Aeropyrum pernix]; synthesis (enzyme is useful in biocatalytic production of 2,6-diaminopurine riboside, 2,6-dichloropurine riboside, 6-chloro-2-fluoropurine riboside, 2-chloroadenine riboside, 2-fluoroadenine riboside, 2,6-diaminopurine 2'-deoxyriboside, 2,6-dichloropurine 2'-deoxyriboside, 6-chloro-2-fluoropurine 2'-deoxyriboside, 2-chloro-2'-deoxyadenosine (cladribine), and 2-fluoro-2'-deoxyadenosine, as well as of 2,6-diaminopurine arabinoside, 2,6-dichloropurine arabinoside, and 6-chloro-2-fluoropurine arabinoside) [Parageobacillus thermoglucosidasius]; synthesis (enzyme is useful in biocatalytic production of 2-chloro-2'-deoxyadenosine (Cladribine), and 2-fluoroadenine arabinoside) [Geobacillus stearothermophilus]; synthesis (enzyme is useful in biocatalytic production of 2-fluoro-2'-deoxyadenosine and 2'-deoxy-2'-fluoroadenosine) [Deinococcus geothermalis]; synthesis (enzyme is useful in biocatalytic production of 5-methyluridine) [Geobacillus stearothermophilus]
Names used: apPNP [Aeropyrum pernix]; DeoD [Geobacillus stearothermophilus]; deoD_1 (gene name, UniProt) [Parageobacillus thermoglucosidasius]; DgPNP [Deinococcus geothermalis]; GsPNPI [Geobacillus stearothermophilus]; GsPNPII [Geobacillus stearothermophilus]; GtPNP [Parageobacillus thermoglucosidasius]; PNP [Parageobacillus thermoglucosidasius, Pyrococcus furiosus, Deinococcus geothermalis, Thermus thermophilus, Aeropyrum pernix, Geobacillus stearothermophilus]; PNP 1 [Geobacillus stearothermophilus]; PNP 2 [Geobacillus stearothermophilus]; PNP I [Geobacillus stearothermophilus]; PNP II [Geobacillus stearothermophilus]; pNPI [Thermus thermophilus]; PNPII [Thermus thermophilus]; punA [Geobacillus stearothermophilus]; purine nucleoside phosphorylase 1 [Geobacillus stearothermophilus]; purine nucleoside phosphorylase 2 [Parageobacillus thermoglucosidasius, Geobacillus stearothermophilus]; purine nucleoside phosphorylase DeoD-type (UniProt) [Geobacillus stearothermophilus]; TTC0194 (locus name) [Thermus thermophilus]; TTC1070 (locus name) [Thermus thermophilus]; TtPNPI [Thermus thermophilus]; TtPNPII [Thermus thermophilus]; ylmD [Parageobacillus thermoglucosidasius]

Prokopowicz, M.; Ciesla, J.; Kierdaszuk, B. A synergistic effect of phosphate, pH and Phe159 substitution on the formycin A association to the E. coli purine nucleoside phosphorylase (2018), Biochimie, 148, 80-86 .
Organisms: Escherichia coli
Protein: deoD (P0ABP8)
Substrates and products: inosine + phosphate <=> hypoxanthine + alpha-D-ribose 1-phosphate
Inhibitors (-): Formycin A (a potent inhibitor of hexameric PNPs. Inhibitor-enzyme interaction and kinetic analysis with wild-type and mutant PNPs, detailed overview. With the wild-type enzyme, in the P8.3 at 10°C a model of binding one molecule per enzyme hexamer gives the best fit and at 25°C all types of fits are comparable. The strongest association is observed in the phosphate buffer pH 7.0. On the other hand, results show that the presence of phosphate at pH 8.3 is responsible for a strong binding impairment (Kd increase). The behaviour of the Kapp calculated for the PNPY-FA complexes corresponds to the Kapp of the PNPWT-FA. Their values suggest stronger than in the PNPWT-FA complexes association in the P7 and P8.3 at 10°C and in H8.3, P7 and P8.3 at 25°C)
KM: steady-state kinetics and kinetic analysis
Variants: F159A (site-directed mutagenesis, the PNPF159A-FA complexes show a weak association of formycin A to the mutant's active center); F159Y (site-directed mutagenesis, a prominent quenching of the PNPF159Y emission indicates a complex formation, with the strongest association in the phosphate buffer, pH 7.0, relative to the wild-type enzyme. On the other hand, results testify to a deterioration of the interactions in the wild-type PNP/PNPF159Y mutant and formycin A complexes in the presence of the phosphate, pH 8.3)
Subunits: homohexamer
pH optimum: 7-8.3 (assay at)
Temperature optimum: 10-25 °C (assay at)
Names used: PNP; purine nucleoside phosphorylase

Wierzchowski, J.; Stachelska-Wierzchowska, A.; Wielgus-Kutrowska, B.; Bzowska, A. 1,N6-ethenoadenine and other fluorescent nucleobase analogs as substrates for purine-nucleoside phosphorylases Spectroscopic and kinetic studies (2017), Curr. Pharm. Des., 23, 6948-6966.
Organisms: Bacillus cereus, Pectobacterium carotovorum, Plasmodium lophurae, Thermus thermophilus, Bos taurus, Cellulomonas sp., Escherichia coli, Helicobacter pylori, Homo sapiens, Plasmodium falciparum
Protein: PNP (P55859) (calf) [Bos taurus]; punA (P81989) [Cellulomonas sp.]; deoD (P0ABP8), xapA (P45563) [Escherichia coli]; A0A518Y5Z2 (multifunctional fusion protein) [Helicobacter pylori]; P00941 [Homo sapiens]; PNP (Q8I3X4) [Plasmodium falciparum]
Reaction and mechanism: purine ribonucleoside + phosphate = purine + alpha-D-ribose 1-phosphate (molecular mechanism of catalysis involving protonation of the purine ring position N7, open and closed active site conformations, overview) [Escherichia coli]; purine ribonucleoside + phosphate = purine + alpha-D-ribose 1-phosphate (the trimeric PNPs show that there is no acidic residue in the vicinity of the purine ring N7, only the side-chain of Asn243 is found there. The molecular mechanism of catalysis of trimeric PNPs involves either protonation of the purine ring N7, or a negatively charged purine intermediate stabilized by hydrogen bonds of purine N(7) with Asn243, or of the purine N1H with Glu201. Ordered water molecules provide a proton transfer bridge to O6 and N7 and permit reversible formation of these hydrogen bonds. The alternative mechanism assumes a negatively charged purine ring in the transition state stabilized by a hydrogen bond from Asn243 to purine ring N7. Key catalytic role of Glu201) [Homo sapiens, Bos taurus]; purine ribonucleoside + phosphate = purine + alpha-D-ribose 1-phosphate (the trimeric PNPs show that there is no acidic residue in the vicinity of the purine ring N7, only the side-chain of Asn243 (Asn246 in Cellulomonas PNP) is found there. Moreover, in the latter structure, Asn246 interacts with purine through a water molecule, questioning the protonation mechanism in the catalysis. The molecular mechanism of catalysis of trimeric PNPs involves either protonation of the purine ring N7, or a negatively charged purine intermediate stabilized by hydrogen bonds of purine N(7) with Asn243, or of the purine N1H with Glu201 (Glu204 in Cellulomonas PNP). Ordered water molecules provide a proton transfer bridge to O6 and N7 and permit reversible formation of these hydrogen bonds. The alternative mechanism assumes a negatively charged purine ring in the transition state stabilized by a hydrogen bond from Asn243 to purine ring N7. Key catalytic role of Glu204) [Cellulomonas sp.]
Natural substrates and products: 1-methyladenosine + phosphate <=> 1-methyladenine + alpha-D-ribose 1-phosphate [Escherichia coli]; 1-methylguanosine + phosphate <=> 1-methylguanine + alpha-D-ribose 1-phosphate [Escherichia coli]; 6-mercaptopurine-2'-deoxyriboside + phosphate <=> 6-mercaptopurine + 2-deoxy-alpha-D-ribose 1-phosphate [Escherichia coli]; 8-azaguanine + alpha-D-ribose 1-phosphate <=> 8-azaguanosine + phosphate [Escherichia coli]; 8-azaguanosine + phosphate <=> 8-azaguanine + alpha-D-ribose 1-phosphate [Escherichia coli, Homo sapiens]; 9-beta-D-arabinosyl-2-fluoroadenine + phosphate <=> 2-fluoroadenine + beta-D-arabinose 1-phosphate (i.e. fludarabine) [Escherichia coli]; adenosine + phosphate <=> adenine + alpha-D-ribose 1-phosphate [Escherichia coli]; guanosine + phosphate <=> guanine + alpha-D-ribose 1-phosphate [Escherichia coli, Homo sapiens, Cellulomonas sp., Thermus thermophilus, Pectobacterium carotovorum, Bacillus cereus, Plasmodium lophurae, Bos taurus, Plasmodium falciparum, Helicobacter pylori]; inosine + phosphate <=> hypoxanthine + alpha-D-ribose 1-phosphate [Escherichia coli, Homo sapiens, Cellulomonas sp., Thermus thermophilus, Pectobacterium carotovorum, Bacillus cereus, Plasmodium lophurae, Bos taurus, Plasmodium falciparum, Helicobacter pylori]; nicotinamide riboside + phosphate <=> nicotinamide + alpha-D-ribose 1-phosphate [Escherichia coli]; xanthosine + phosphate <=> xanthine + alpha-D-ribose 1-phosphate [Escherichia coli]
Substrates and products: 1,N6-ethenoadenosine + phosphate <=> 1,N6-ethenoadenine + beta-D-ribose 1-phosphate (i.e. 3-beta-D-ribosylimidazo[2,l-i]purine) [Escherichia coli]; 2,6-diamino-8-azapurine + alpha-D-ribose 1-phosphate <=> N7-D-ribosyl-2,6-diamino-8-azapurine + phosphate (PNP mutant D204N) [Bos taurus]; 2,6-diamino-8-azapurine + alpha-D-ribose 1-phosphate <=> N8-D-ribosyl-2,6-diamino-8-azapurine + phosphate [Bos taurus]; 2,6-diamino-8-azapurine + alpha-D-ribose 1-phosphate <=> N9-D-ribosyl-2,6-diamino-8-azapurine + phosphate (PNP mutant D204N) [Bos taurus]; N1-methylated guanosine, inosine, and adenosine derivatives are selective substrates for hexameric PNP from Escherichia coli. Hexameric PNPs accept as substrates many nucleoside analogues with various modifications in the purine ring, with an important exception of 7-deaza nucleosides. N7-Methylated guanosine, inosine and adenosine are unusual fluorescent substrates of both trimeric and hexameric PNPs. Escherichia coli PNP converts pro-drugs, which are relative nontoxic purine nucleosides (for example 6-methyl purine 2'-deoxynucleoside or fludarabine), to their respective purine analogs (here, to 6-methylpurine and 2-fluoroadenine, respectively), which are very potent, toxic drugs. Enzymatic ribosylation of 8-azapurines, overview. Isoadenosine (3-beta-D-ribosyl-adenine), is, unlike the parent adenosine, a quite good substrate for mammalian and bacterial PNP. Ribosylation of tri-cyclic nucleobase analogues and phosphorolysis [Escherichia coli]; hexameric PNPs accept as substrates many nucleoside analogues with various modifications in the purine ring, with an important exception of 7-deaza nucleosides. N7-Methylated guanosine, inosine and adenosine are unusual fluorescent substrates of both trimeric and hexameric PNPs [Escherichia coli]; nicotinamide riboside is a substrate of trimeric PNPs because it mimics 6-keto/N1H arrangement of 6-oxopurine nucleosides and 8-azaguanine. For trimeric PNP, the proton at the purine position N1 is required for catalysis. N7-Methylated guanosine, inosine and adenosine are unusual fluorescent substrates of both trimeric and hexameric PNPs. No activity with pro-drugs 6-methyl purine 2'-deoxynucleoside or fludarabine (9-beta-D-arabinosyl-2-fluoroadenine). Enzymatic ribosylation of 8-azapurines, overview. Isoadenosine (3-beta-D-ribosyl-adenine), is, unlike the parent adenosine, a quite good substrate for mammalian and bacterial PNP. Ribosylation of tri-cyclic nucleobase analogues and phosphorolysis [Homo sapiens]; the trimeric PNP binds adenosine but it does not catalyze its phosphorolysis [Cellulomonas sp.]; the hexamric PNP binds adenosine but it does not catalyze its phosphorolysis [Thermus thermophilus]
Inhibitors (-): 6-methylformycin A (strng inhibition) [Escherichia coli]; 9-(3-pyridylmethyl)-9-deaza-guanosine (i.e. peldesine or BCX34) [Bos taurus, Homo sapiens]; DADMe-immucillin-G (i.e. forodesine or BCX4945) [Bos taurus, Homo sapiens, Plasmodium falciparum]; DADMe-immucillin-H (i.e. ulodesine or BCX4208) [Bos taurus, Homo sapiens, Plasmodium falciparum]; DATMe-immucillin-H [Bos taurus, Homo sapiens]; DFPP-DG [Bos taurus, Homo sapiens]; Formycin A (an analogue of adenosine) [Bos taurus, Homo sapiens]; Formycin A [Escherichia coli]; formycin B (structural, 9-deaza-8-aza analogue of inosine) [Bos taurus, Escherichia coli, Homo sapiens]; immucillin-G (an analogue of guanosine) [Bos taurus, Homo sapiens]; immucillin-H (i.e. forodesine or BCX1777, an analogue of inosine) [Bos taurus, Homo sapiens]; formycins are 9-deaza-8-aza-nucleosides and selective inhibitors of hexameric PNPs. 8-Aza-9-deazapurine derivatives as enzyme inhibitors, overview [Escherichia coli]; immucillins are potent slow-binding inhibitors, forming rapidly the enzyme/inhibitor collision complex that is characterized by nM enzyme/inhibitor affinity, followed by a slow conformational change leading a tight-binding enzyme/inhibitor complex. Immucilins, like ground-state analogue inhibitors, bind with the stoichiometry of three molecules per enzyme trimer. Another interesting class of PNP inhibitors comprises so-called bisubstrate analogs, represented by purine-alkylphosphonates and difluoromethylene phosphonates, which compete with both PNP substrates, nucleoside and phosphate, and therefore interact with PNP with inhibition constants markedly dependent on inorganic phosphate concentration. 8-aza-9-deazapurine derivatives as enzyme inhibitors, overview [Homo sapiens]; SerMe-immucillin-H (SerMe-ImmH, uses achiral dihydroxyaminoalcohol seramide as the ribocation mimic) [Bos taurus, Homo sapiens]
Ki: 0.000000005 mM for SerMe-immucillin-H (pH and temperature not specified in the publication) [Homo sapiens]; 0.000000009 mM for DADMe-immucillin-H (pH and temperature not specified in the publication) [Homo sapiens]; 0.000000009 mM for DATMe-immucillin-H (pH and temperature not specified in the publication) [Homo sapiens]; 0.000000023 mM for DADMe-immucillin-H (pH and temperature not specified in the publication) [Bos taurus]; 0.000000058 mM for immucillin-H (pH and temperature not specified in the publication) [Homo sapiens]; 0.0000044 mM for DFPP-DG (pH and temperature not specified in the publication) [Bos taurus]; 0.0000135 mM for 9-(3-pyridylmethyl)-9-deaza-guanosine (pH and temperature not specified in the publication) [Homo sapiens]; 0.0003 mM for 6-methylformycin A (pH and temperature not specified in the publication) [Escherichia coli]; 0.005 mM for formycin B (pH and temperature not specified in the publication) [Escherichia coli]; 0.1 mM for formycin B (pH and temperature not specified in the publication) [Homo sapiens]
Function: evolution (in some organisms, like Escherichia coli, two distinct forms of PNP exist, with markedly different structure and substrate specificity. The second form, the so-called E. coli PNP-II, is sometimes referred to as xanthosine phosphorylase, since it is inducible by this nucleoside, but its specificity is not limited to this compound, and includes guanosine, inosine and nicotinamide riboside) [Escherichia coli]; evolution (in some organisms, like Escherichia coli, two distinct forms of PNP exist, with markedly different structure and substrate specificity. The second form, the so-called Escherichia coli PNP-II, is sometimes referred to as xanthosine phosphorylase, since it is inducible by this nucleoside, but its specificity is not limited to this compound, and includes guanosine, inosine and nicotinamide riboside) [Escherichia coli]; evolution (the PNP from Cellulomonas sp. cannot be assigned to the any of two described PNP classes, trimeric and hexameric PNPs) [Cellulomonas sp.]; evolution (the PNP from Thermus thermophilus cannot be assigned to the any of two described PNP classes, trimeric and hexameric PNPs) [Thermus thermophilus]; evolution (the homodimeric PNP from Ervinia carotovora cannot be assigned to the two described PNP classes, trimeric and hexameric PNPs) [Pectobacterium carotovorum]; evolution (the homotetrameric PNP from Baccilus cereus cannot be assigned to the two described PNP classes, trimeric and hexameric PNPs) [Bacillus cereus]; evolution (the pentameric PNP from Plasmodium lophurae cannot be assigned to the two described PNP classes, trimeric and hexameric PNPs) [Plasmodium lophurae]; malfunction (substrate specificity of trimeric and hexameric PNPs may be changed by mutations of the crucial active site amino acids, namely Asp in hexameric PNPs and Asn in trimeric PNPs) [Escherichia coli, Homo sapiens, Cellulomonas sp., Thermus thermophilus, Bos taurus]; physiological function (Escherichia coli PNP converts pro-drugs, which are relative nontoxic purine nucleosides (for example 6-methyl purine 2'-deoxynucleoside or fludarabine), to their respective purine analogues (here, to 6-methylpurine and 2-fluoroadenine, respectively), which are very potent, toxic drugs) [Escherichia coli]
Expression: up-regulated (Escherichia coli PNP-II (xanthosine phosphorylase) is inducible by xanthosine) [Escherichia coli]
Source tissue: blood (high PNP level) [Homo sapiens]; erythrocyte [Homo sapiens]
Variants: N243D (site-directed mutagenesis, the mutation in trimeric PNP changes the substrate specificity, making 6-aminopurine nucleosides good substrates) [Homo sapiens, Thermus thermophilus, Bos taurus]
Subunits: homodimer (the enzyme is an exception since PNPs are almost all homotrimers or homohexamers) [Pectobacterium carotovorum]; homohexamer (trimer of dimers) [Escherichia coli]; homohexamer [Escherichia coli]; homopentamer (the enzyme is an exception since PNPs are almost all homotrimers or homohexamers) [Plasmodium lophurae]; homotetramer (the enzyme is an exception since PNPs are almost all homotrimers or homohexamers) [Bacillus cereus]; homotrimer [Homo sapiens, Bos taurus]; homotrimer or homohexamer (the hexamer is a trimer of dimers) [Cellulomonas sp., Thermus thermophilus]
Application: drug development (differences in specificity between homotrimeric (including human enzyme) and homohexameric PNPs, including various pathogenic organisms, make them interesting potential drug targets) [Escherichia coli, Homo sapiens, Bos taurus]; drug development (the enzyme is a target for development of anti-malarial drugs) [Plasmodium falciparum]; drug development (the enzyme is a target for drug development) [Helicobacter pylori]; pharmacology (substrate 6-mercaptopurine-2'-deoxyriboside is of special interest, because, in contrast to a nucleoside, its parent purine is highly cytotoxic and is known as one of the first compounds applied as anti-cancer drugs) [Escherichia coli]
Names used: DeoD [Escherichia coli]; PNP [Escherichia coli, Homo sapiens, Cellulomonas sp., Thermus thermophilus, Pectobacterium carotovorum, Bacillus cereus, Plasmodium lophurae, Bos taurus, Plasmodium falciparum, Helicobacter pylori]; PNP-II [Escherichia coli]; punA [Cellulomonas sp.]; xanthosine phosphorylase [Escherichia coli]; XAP [Escherichia coli]; xapA [Escherichia coli]

Narczyk, M.; Bertosa, B.; Papa, L.; Vukovic, V.; Lescic Asler, I.; Wielgus-Kutrowska, B.; Bzowska, A.; Luic, M.; Stefanic, Z. Helicobacterpylori purine nucleoside phosphorylase shows new distribution patterns of open and closed active site conformations and unusual biochemical features (2018), FEBS J., 285, 1305-1325 .
Organisms: Helicobacter pylori, Helicobacter pylori 26695, Helicobacter pylori ATCC 700392
Protein: deoD (P56463) (multifunctional fusion protein) [Helicobacter pylori, Helicobacter pylori 26695, Helicobacter pylori ATCC 700392]
Reaction and mechanism: purine ribonucleoside + phosphate = purine + alpha-D-ribose 1-phosphate (the protonation of the purine base at position N(7) by the side chain of Asp204 is the first step in the catalytic cleavage of the glycosidic bond) [Helicobacter pylori]
Natural substrates and products: 7-methylguanosine + phosphate <=> 7-methylguanine + alpha-D-ribose 1-phosphate [Helicobacter pylori, Helicobacter pylori ATCC 700392, Helicobacter pylori 26695]; adenosine + phosphate <=> adenine + alpha-D-ribose 1-phosphate (low activity) [Helicobacter pylori, Helicobacter pylori ATCC 700392, Helicobacter pylori 26695]; guanosine + phosphate <=> guanine + alpha-D-ribose 1-phosphate [Helicobacter pylori, Helicobacter pylori ATCC 700392, Helicobacter pylori 26695]; inosine + phosphate <=> hypoxanthine + alpha-D-ribose 1-phosphate [Helicobacter pylori, Helicobacter pylori ATCC 700392, Helicobacter pylori 26695]
Substrates and products: inosine + phosphate <=> hypoxanthine + alpha-D-ribose 1-phosphate (best substrate) [Helicobacter pylori, Helicobacter pylori ATCC 700392, Helicobacter pylori 26695]
Metals and ions: Mg2+ (Mg2+ ions cause a marked increase in the apparent Michaelis constants for phosphate, hence also most probably an increase in the dissociation constant of phosphate-enzyme complex) [Helicobacter pylori]
Inhibitors (-): Formycin A [Helicobacter pylori]
Ki: inhibition kinetics [Helicobacter pylori]; 0.014 mM for Formycin A (pH 7.0, 25°C) [Helicobacter pylori]
KM: kinetic analysis, HpPNP has low affinity towards the natural substrate adenosine [Helicobacter pylori]; 0.0031-0.0056 mM for phosphate (pH 7.0, 25°C, with 7-methylguanosine) [Helicobacter pylori]; 0.0193 mM for guanosine (pH 7.0, 25°C) [Helicobacter pylori]; 0.0544 mM for 7-methylguanosine (pH 7.0, 25°C) [Helicobacter pylori]; 0.126 mM for phosphate (pH 7.0, 25°C, with guanosine) [Helicobacter pylori]
Specific activity: 6 µmol/min/mg (purified enzyme, pH 7.0, 25°C, substrates adenosine and phosphate) [Helicobacter pylori]; 9.8 µmol/min/mg (purified enzyme, pH 7.0, 25°C, substrates 7-methylguanosine and phosphate) [Helicobacter pylori]; 13.8 µmol/min/mg (purified enzyme, pH 7.0, 25°C, substrates guanosine and phosphate) [Helicobacter pylori]; 49.4 µmol/min/mg (purified enzyme, pH 7.0, 25°C, substrates inosine and phosphate) [Helicobacter pylori]
Function: enzyme kinetics, ligand binding, docking, and molecular dynamics simulation studies, overview. Active site structure and ligand binding structure analysis. HpPNP has low affinity towards the natural substrate adenosine. Molecular dynamics simulations show that Pi moves out of most active sites, in accordance with its weak binding. Conformational changes between nonstandard and standard binding modes of nucleoside are observed during the simulations. The protonation of the purine base at position N(7) by the side chain of Asp204 is the first step in the catalytic cleavage of the glycosidic bond. Hence, 7-methylguanosine bears one feature of the transition state and does not need to be protonated [Helicobacter pylori]
Subunits: homohexamer [Helicobacter pylori]
pH optimum: 7 (assay at) [Helicobacter pylori]
Temperature optimum: 25 °C (assay at) [Helicobacter pylori]
pH stability: 6-10 (purified enzyme, 25°C, 90% activity remaining) [Helicobacter pylori]
Crystal structure: purified recombinant enzyme in apoform and in complex with phosphate and with formycin A as binary and ternary complexes, X-ray diffraction structure determination and analysis [Helicobacter pylori]
Cloning: gene deoD, recombinant expression of the enzyme in Escherichia coli cell strain BL21-CodonPlus(DE3)-RIL [Helicobacter pylori]
Purification: recombinant enzyme by anion exchange chromatography followed by affinity chromatography [Helicobacter pylori]
Names used: DeoD [Helicobacter pylori]; HpPNP [Helicobacter pylori]; PNP [Helicobacter pylori]